Pathway figure: miR‐378a regulates keratinocyte responsiveness to interleukin‐17A in psoriasis
Paper: miR‐378a regulates keratinocyte responsiveness to interleukin‐17A in psoriasis . Ping Xia, et al. Br J Dermatol. 2022 Aug;187(2):211-222. PMC9545829, F7
Candidate Homo sapiens genes, from OCR of the figure and alias matching: NFKBIA, MIR378A, CCL20, IL17RC, CEBPB

Caption: Amplification of interleukin (IL)‐17A signalling pathway by miR‐378a in keratinocytes. Our findings suggest a model in which miR‐378a is induced by IL‐17A via nuclear factor kappa B (NF‐κB), C/EBP‐β and IκBζ in keratinocytes. Induction of miR‐378a leads to the suppression of NFKBIA/IκBα, which allows for activation of the NF‐κB pathway including the nuclear translocation of p65, leading to further induction of inflammatory mediators such as IL‐8/CXCL8 and CCL20. The baseline intracellular level of miR‐378a may regulate the magnitude of the response to triggers activating the NF‐κB‐pathway. [Colour figure can be viewed at wileyonlinelibrary.com]
